Class: enzyme

Ligands:
1. compound 12e [PMID: 18605714] (inhibitor, inhibition; pIC50 8.1; human; PMID 18605714)

Target: sPLA2-2E
Family: Phospholipase A2
Genes: human PLA2G2E; mouse Pla2g2e; rat Pla2g2e